FYN (Homo sapiens): relations recorded in NCI Pathway Interaction Database
Pathway Commons derived these pairs by rule from the database's reactions. Any PMIDs belong to those reactions, and may not test the pair.

FYN catalyses a step that follows the step catalysed by PIP5K1A [PMID 1374684, 1381348, 1708307, 2466336, 2833705, 7543144 and 149 more]; PIP5K1B [PMID 1374684, 1381348, 1708307, 2466336, 2833705, 7543144 and 152 more]; PIP5K1C [PMID 1374684, 1381348, 1708307, 2466336, 2833705, 7543144 and 152 more].
FYN has its phosphorylation controlled by PTPRC [PMID 1464315].